Ligand: STA2
Type: synthetic organic

Targets:
- EP3 receptor [Ptger3] (agonist, full agonist; pKi 7.6; mouse; PMID 9313928)
- TP receptor [TBXA2R] (agonist, selective; pIC50 6.4-7.1; human; PMID 8242228)
- TP receptor [Tbxa2r] (agonist, full agonist; pKi 7.9; mouse; PMID 9313928)